# Ioversol (JAN/USP/INN)
KEGG drug D01555
Also called: Optiray (TN)

Properties:
  Formula: C18H24I3N3O9
  Exact mass: 806.8647
  Mol weight: 807.11

Efficacy:
  Diagnostic aid (radiopaque medium)

Classification:
  Anatomical Therapeutic Chemical (ATC) classification > V VARIOUS > V08 CONTRAST MEDIA > V08A X-RAY CONTRAST MEDIA, IODINATED > V08AB Watersoluble, nephrotropic, low osmolar X-ray contrast media > V08AB07 Ioversol
  Therapeutic category of drugs in Japan > 7  Agents not mainly for therapeutic purpose > 72  Intracorporeal diagnostic agents > 721  X-ray contrast media > 7219  Others

Comment:
  Therapeutic category: 7219
  ATC code: V08AB07
  Product: D01555<JP/US>

Cross-references:
  CAS: 87771-40-2
  PubChem: 7848618
  ChEBI: 31717
  LigandBox: D01555
  J-GLOBAL: J33.102C
